Relations of Homo sapiens DNAJC27 in Comparative Toxicogenomics Database, through Pathway Commons
Pathway Commons computed the links between genes from records about chemicals. Many just mean that two genes share a chemical or a treatment in the cited papers.

DNAJC27 has its expression controlled by INS [PMID 28628672].
DNAJC27 is affected by 3-isobutyl-1-methyl-7H-xanthine [PMID 28628672]; 5-aza-2'-deoxycytidine [PMID 23300844]; N(alpha)-methyl-L-tryptophan [PMID 31054353]; benzo[a]pyrene [PMID 27901495]; bisphenol A [PMID 28628672]; cadmium atom [PMID 35301059]; cisplatin [PMID 23300844]; copper(II) sulfate [PMID 19549813]; coumarin [PMID 35688186]; dexamethasone [PMID 28628672]; diallyl trisulfide [PMID 19550292]; doxorubicin [PMID 29803840]; formaldehyde [PMID 20655997]; indometacin [PMID 28628672]; resorcinol [PMID 22623647]; valproic acid [PMID 23179753, 28001369].